# L-363,301
Type: peptide

Targets:
SST2 receptor [SSTR2] (agonist, full agonist; pKi 8.3-8.5; human; PMID 9650799, 10598788)
SST2 receptor [Sstr2] (agonist, full agonist; pIC50 8.1-9.1; mouse; PMID 8100350, 8769370)
SST3 receptor [SSTR3] (agonist, full agonist; pKi 6.3-7.0; human; PMID 9650799, 10598788)
SST5 receptor [Sstr5] (agonist, full agonist; pKd 7.0-8.3; rat; PMID 10818261)
SST5 receptor [SSTR5] (agonist, full agonist; pKi 7.2-9.5; human; PMID 9650799, 10598788)